Tfam (MGI:MGI:107810)
Organism: Mus musculus
Type: Gene Ontology causal activity model

Annotated activities:
- Tfam acts causally upstream of or within mitochondrial respiratory chain complex assembly (occurs in heart) [PMID 11259653]
Other statements:
- Tfam (located in mitochondrial nucleoid) [PMID 24703694]
- Tfam (located in mitochondrion (part of brain)) [PMID 14651853]
- Tfam (located in mitochondrion (part of heart)) [PMID 14651853]
- Tfam (located in mitochondrion (part of liver)) [PMID 14651853]
- Tfam (located in mitochondrion (part of metanephros)) [PMID 14651853]
- Tfam (located in mitochondrion) [PMID 18614015]